Pathway: L-isoleucine biosynthesis
Organism: Chlorobium phaeovibrioides (strain DSM 265 / 1930) (Prosthecochloris vibrioformis (strain DSM 265))

Class: Amino-acid biosynthesis

Sub-pathway: L-isoleucine from 2-oxobutanoate
Step 2 of 4: Ketol-acid reductoisomerase (NADP(+)), gene ilvC (Cvib_1172), UniProt A4SFC5, EC 1.1.1.86
  (2R)-2,3-dihydroxy-3-methylbutanoate + NADP(+) = (2S)-2-acetolactate + NADPH + H(+) [RHEA:22068]
  (2R,3R)-2,3-dihydroxy-3-methylpentanoate + NADP(+) = (S)-2-ethyl-2-hydroxy-3-oxobutanoate + NADPH + H(+) [RHEA:13493]
  Cofactors: Mg(2+)
  Evidence for the pathway: by sequence model
Step 3 of 4: Dihydroxy-acid dehydratase, gene ilvD (Cvib_1169), UniProt A4SFC2, EC 4.2.1.9
  (2R)-2,3-dihydroxy-3-methylbutanoate => 3-methyl-2-oxobutanoate + H2O [RHEA:24809]
  (2R,3R)-2,3-dihydroxy-3-methylpentanoate => (S)-3-methyl-2-oxopentanoate + H2O [RHEA:27694]
  Cofactors: [2Fe-2S] cluster, Mg(2+)
  Evidence for the pathway: by sequence model
